Organism: Homo sapiens
Type: enzyme
EC: 3.1.3.-, 3.1.3.48
Location: Membrane; Single-pass type I membrane protein (Probable)
General function: Involved in phosphatase activity
Specific function: Implicated in development of nervous system and pancreatic endocrine cells.
Domains: Y_phosphatase (PF00102), Receptor_IA-2 (PF11548)

Reactions:
Protein tyrosine phosphate + Water = protein tyrosine + Phosphate (experimental data)

Pathways:
Type I diabetes mellitus (map04940)

Associated metabolites:
Phosphate; Water

Gene Ontology:
Biological process: negative regulation of GTPase activity; peptidyl-tyrosine dephosphorylation
Cellular component: integral to plasma membrane; secretory granule; transport vesicle membrane; terminal button
Function: catalytic activity; hydrolase activity; phosphoric ester hydrolase activity; phosphatase activity; phosphoprotein phosphatase activity; protein tyrosine phosphatase activity; hydrolase activity, acting on ester bonds
Molecular function: protein tyrosine phosphatase activity; transmembrane receptor protein tyrosine phosphatase activity
Process: cellular metabolic process; phosphorus metabolic process; metabolic process; phosphate metabolic process; dephosphorylation; protein amino acid dephosphorylation

References:
PMID 15489334, PMID 19608861, PMID 18187866, PMID 12168954, PMID 16959974, PMID 9205841, PMID 19167335, PMID 8878534, PMID 8954911, PMID 8798755

Protein: Receptor-type tyrosine-protein phosphatase N2 (gene PTPRN2, UniProt Q92932, HMDBP08939, locus 7q36); also called IAR, ICAAR, Islet cell autoantigen-related protein, Phogrin, R-PTP-N2